Pathway figure: Sub-network of hub genes related to the disease phenotype of chronic ITP
Paper: Use of bioinformatic analyses in identifying characteristic genes and mechanisms active in the progression of idiopathic thrombocytopenic purpura in individuals with different phenotypes. Mengyi Zhang, et al. J Int Med Res. 2020 Nov;48(11):0300060520971437. PMC7689594, F6
Possible Homo sapiens genes, matched automatically to the figure's text: JUN, PRKACG, SMC3, LMNA

Caption: Sub-network of hub genes related to the disease phenotype of chronic ITP. Red represents up-regulated genes while blue represents down-regulated genes. Cyan represents the pathway related to its genes in the network.ITP, idiopathic thrombocytopenic purpura.
